RHEA:36179: diacylglycerol cholinephosphotransferase

Enzyme classification: EC 2.7.8.2, diacylglycerol cholinephosphotransferase
Equation: 1-O-alkyl-2-acyl-sn-glycerol + CDP-choline = a 1-O-alkyl-2-acyl-sn-glycero-3-phosphocholine + CMP + H(+)
Left side:
- 1-O-alkyl-2-acyl-sn-glycerol [1-alkyl-2-acyl-sn-glycerol]: CHEBI:52595; formula C4H6O4R2, charge 0; SMILES *C(=O)O[C@@H](CO)CO[1*]
- CDP-choline [CDP-choline(1−)]: CHEBI:58779; formula C14H25N4O11P2, charge -1; SMILES C[N+](C)(C)CCOP(=O)([O-])OP(=O)([O-])OC[C@H]1O[C@@H](n2ccc(N)nc2=O)[C@H](O)[C@@H]1O
Right side:
- a 1-O-alkyl-2-acyl-sn-glycero-3-phosphocholine [2-acyl-1-alkyl-sn-glycero-3-phosphocholine]: CHEBI:36702; formula C9H18NO7PR2, charge 0; SMILES *C(=O)O[C@H](CO[1*])COP(=O)([O-])OCC[N+](C)(C)C
- CMP [cytidine 5'-monophosphate(2−)]: CHEBI:60377; formula C9H12N3O8P, charge -2; SMILES Nc1ccn([C@@H]2O[C@H](COP(=O)([O-])[O-])[C@@H](O)[C@H]2O)c(=O)n1
- H(+) [hydron]: CHEBI:15378; formula H, charge 1; SMILES [H+]
Reaction SMILES (left to right): *C(=O)O[C@@H](CO)CO[1*].C[N+](C)(C)CCOP(=O)([O-])OP(=O)([O-])OC[C@H]1O[C@@H](N2C=CC(N)=NC2=O)[C@H](O)[C@@H]1O>>*C(=O)O[C@H](CO[1*])COP(=O)([O-])OCC[N+](C)(C)C.NC1=NC(=O)N([C@@H]2O[C@H](COP(=O)([O-])[O-])[C@@H](O)[C@H]2O)C=C1.[H+]
Status: approved, chemically balanced.
Cross-references: KEGG R07389

Enzymes curated in Swiss-Prot (6 proteins, 6 organisms):
- Homo sapiens (Human): CEPT1, Choline/ethanolaminephosphotransferase 1 (Q9Y6K0; physiological direction left-to-right; experimental; PMID:10893425)
- Gallus gallus (Chicken): CEPT1, Choline/ethanolaminephosphotransferase 1 (Q5ZKD1; physiological direction left-to-right; by similarity)
- Mus musculus (Mouse): Cept1, Choline/ethanolaminephosphotransferase 1 (Q8BGS7; physiological direction left-to-right; by similarity)
- Rattus norvegicus (Rat): Cept1, Choline/ethanolaminephosphotransferase 1 (Q6AXM5; physiological direction left-to-right; by similarity)
- Xenopus laevis (African clawed frog): cept1, Choline/ethanolaminephosphotransferase 1 (Q7ZYQ3; physiological direction left-to-right; by similarity)
- Xenopus tropicalis (Western clawed frog) (Silurana tropicalis): cept1, Choline/ethanolaminephosphotransferase 1 (Q28H54; physiological direction left-to-right; by similarity)
